Causal activity model. Organism: Homo sapiens.

1. hormone activity, enabled by CALCA [PMID 38603770]
   input: CALCR [PMID 38603770]
   occurs in: extracellular region [PMID  2408883]
   part of: amylin receptor 1 signaling pathway [PMID 38603770]
   directly positively regulates (+) step 3 (CALCR calcitonin gene-related peptide receptor activity) [PMID 32296767]
2. coreceptor activity, enabled by RAMP1 [PMID 38603770]
   input: CALCR [PMID 38603770]
   occurs in: plasma membrane [PMID 9620797]
   part of: amylin receptor 1 signaling pathway (transports or maintains localisation of CALCRL) [PMID 38603770]
   directly positively regulates (+) step 3 (CALCR calcitonin gene-related peptide receptor activity) [PMID 17916776]
3. calcitonin gene-related peptide receptor activity, enabled by CALCR [PMID 38603770]
   input: GNAS [PMID 38603770]
   occurs in: plasma membrane [PMID 7588285]
   part of: adenylate cyclase-activating G protein-coupled receptor signaling pathway (part of amylin receptor 1 signaling pathway) [PMID 38603770]
   directly positively regulates (+) step 4 (GNAS G protein activity) [PMID 37963465]
4. G protein activity, enabled by GNAS [PMID 17110384]
   occurs in: cytoplasmic side of plasma membrane [PMID 12135370]
   part of: adenylate cyclase-activating G protein-coupled receptor signaling pathway [PMID 17110384]
   directly positively regulates (+) step 5 (ADCY6 adenylate cyclase activity) [PMID 17110384]
5. adenylate cyclase activity, enabled by ADCY6 [PMID 17916776, PMID 23842570]
   output: 3',5'-cyclic AMP [PMID 17916776, PMID 23842570]
   part of: adenylate cyclase-activating G protein-coupled receptor signaling pathway [PMID 17110384]

Gene products: ADCY6, CALCA, CALCR, CALCRL, GNAS, RAMP1

Model: Signaling by Calcitonin/CGRP mediated by CALCA/CGRP1 ligand activating CALCR-RAMP1 (AMYR1) receptor complex (Human)